Relations of Homo sapiens OC90 in Comparative Toxicogenomics Database, through Pathway Commons

OC90 is affected by Aflatoxin B2 alpha [PMID 30157460]; N(alpha)-methyl-L-tryptophan [PMID 31054353]; aflatoxin B1 [PMID 27153756, 30157460]; benzo[a]pyrene [PMID 27901495]; cadmium atom [PMID 35301059].